Compound: 5-Amino-2-oxopentanoic acid
KEGG compound C01110
Also called: 5-Amino-2-oxopentanoate; 2-Oxo-5-amino-pentanoate; 2-Oxo-5-aminopentanoate; alpha-Keto-delta-aminopentanoate; 2-Oxo-5-aminovalerate

[Properties]
- Formula: C5H9NO3
- Exact mass: 131.0582
- Mol weight: 131.13

[Reactions]
- D-Ornithine + H2O + Oxygen <=> 5-Amino-2-oxopentanoic acid + Ammonia + Hydrogen peroxide (R02457, EC 1.4.3.3)
- D-Ornithine + 2-Oxo acid <=> 5-Amino-2-oxopentanoic acid + D-Amino acid (R02459, EC 2.6.1.21)
- 5-Amino-2-oxopentanoic acid <=> 1-Pyrroline-2-carboxylate + H2O (R03249)
- 5-Amino-2-oxopentanoic acid + Urea <=> 5-Guanidino-2-oxopentanoate + H2O (R03250)

[Pathways]
- Arginine and proline metabolism (map00330)
- D-Amino acid metabolism (map00470)
- Metabolic pathways (map01100)

[Classification]
- Lipids > FA  Fatty acyls > FA01 Fatty Acids and Conjugates > FA0106 Oxo fatty acids

[Cross-references]
- PubChem: 4342
- ChEBI: 17572 49268
- LIPIDMAPS: LMFA01060169
- NIKKAJI: J315.454H
